TGF-beta signaling pathway enriched in KEGG
Prognostic implication and functional exploration for microRNA-20a as a molecular biomarker of gastrointestinal cancer. Qiliang Peng, et al. BMC Cancer. 2020;20:420. PMC7227208, F6

The TGF-beta signaling pathway enriched in KEGG. Objects with pentagrams are acting locus by mapped genes. TGF-beta, Transforming growth factor-beta; KEGG, Kyoto encyclopedia of genes and genomes

Automatic matches of the figure's words to Homo sapiens gene names (unchecked): NEO1, HJV, SMAD4, BAMBI, IFNG, TNF, FBN1, THSD4, RBX1, CUL1, SKP1, THBS1, E2F4, SMAD2, SMAD3, FMOD, SP1, DAXX, RHOA, FST, SMAD7, NODAL
